Organism: Homo sapiens

Regulation collected from pathway and interaction resources:
- SMARCA4 (SWI/SNF-related matrix-associated actin-dependent regulator of chromatin subfamily A member 4) regulates transcription of [this gene product] [PAZAR; PMID 19505939]
- STAT6 (Signal transducer and activator of transcription 6) regulates transcription of [this gene product] [PAZAR; PMID 21828071]
- Binding partners, no direction known: EMD [HuRI, IntAct; PMID 21610090, 32296183]

Intercellular roles and location: intracellular, transmembrane

Target: TMEM201
Identifier: Q5SNT2
Protein name: Transmembrane protein 201